Data on one enzyme class from the literature (BRENDA)
Reaction: 2 D-glyceraldehyde 3-phosphate = (5-formylfuran-3-yl)methyl phosphate + phosphate + 2 H2O
Reaction and mechanism in Methanocaldococcus jannaschii: 2 D-glyceraldehyde 3-phosphate = (5-formylfuran-3-yl)methyl phosphate + phosphate + 2 H2O (a phosphate elimination reaction and a triose phosphate isomerase-like reaction occur at the glyceraldehyde 3-phosphate binding site I and II, respectively, prior to the aldol condensation between the enzyme-bound enol form of methylglyoxal and dihydroxyacetone phosphate, after which the catalytic cycle is completed by a cyclization and two dehydration reactions assisted by several general acids/bases at the same active site) [Wang 2015]
Natural substrates and products in Methanocaldococcus jannaschii: D-glyceraldehyde 3-phosphate + glycerone phosphate -> (5-formylfuran-3-yl)methyl phosphate + phosphate + 2 H2O (the enzyme is involved in biosynthesis of methanofuran, a coenzyme involved in the reduction of carbon dioxide to methane; product: (5-formylfuran-3-yl)methyl phosphate i.e. 4-(hydroxymethyl)-2-furancarboxaldehyde phosphate) [Miller 2014]
Substrates and products in Methanocaldococcus jannaschii: D-glyceraldehyde 3-phosphate + glycerone phosphate -> (5-formylfuran-3-yl)methyl phosphate + phosphate + 2 H2O (the enzyme is not able to use pyruvate as substrate; product: (5-formylfuran-3-yl)methyl phosphate i.e. 4-(hydroxymethyl)-2-furancarboxaldehyde phosphate) [Miller 2014]; 2 D-glyceraldehyde 3-phosphate -> (5-formylfuran-3-yl)methyl phosphate + phosphate + 2 H2O [Wang 2015]; D-glyceraldehyde 3-phosphate -> (5-formylfuran-3-yl)methyl phosphate + phosphate + H2O [Wang 2015]; no substrates: pyruvate, methylglyoxal, phosphoenolpyruvate, oxaloacetic acid, dihydroxyacetone, and dihydroxyacetone phosphate [Wang 2015]
KM in Methanocaldococcus jannaschii: 0.035 mM for D-glyceraldehyde 3-phosphate (wild-type, pH 7.0, 70°C) [Wang 2015]; 0.048 mM for D-glyceraldehyde 3-phosphate (mutant K155R, pH 7.0, 70°C) [Wang 2015]
kcat in Methanocaldococcus jannaschii: 0.022 s-1 for D-glyceraldehyde 3-phosphate (mutant K155R, pH 7.0, 70°C) [Wang 2015]; 0.026 s-1 for D-glyceraldehyde 3-phosphate (wild-type, pH 7.0, 70°C) [Wang 2015]
kcat/KM in Methanocaldococcus jannaschii: 0.46 mM-1 s-1 for D-glyceraldehyde (mutant K155R, pH 7.0, 70°C) [Wang 2015]; 0.74 mM-1 s-1 for D-glyceraldehyde (wild-type, pH 7.0, 70°C) [Wang 2015]
Function in Methanocaldococcus jannaschii: physiological function (the enzyme is involved in biosynthesis of methanofuran, a coenzyme involved in the reduction of carbon dioxide to methane) [Miller 2014]
Variants in Methanocaldococcus jannaschii: D151N (mutation of strictly conserved residue around the active site, complete inactivation) [Wang 2015]; D25N (mutation of strictly conserved residue around the active site, complete inactivation) [Wang 2015]; K155R (kcat/KM value comparable to the wild-type) [Wang 2015]; K27R (mutation of strictly conserved residue around the active site, complete inactivation) [Wang 2015]; K85R (mutation of strictly conserved residue around the active site, complete inactivation) [Wang 2015]
Subunits in Methanocaldococcus jannaschii: hexamer (6 * 26053, calculated and crystallization data) [Bobik 2014]; x * 25000, SDS-PAGE [Wang 2015]
Molecular weight in Methanocaldococcus jannaschii: 26053 Da (6 * 26053, calculated and crystallization data) [Bobik 2014]; 171000 Da (gel filtration) [Bobik 2014]; 25000 Da (x * 25000, SDS-PAGE) [Wang 2015]
pH optimum in Methanocaldococcus jannaschii: 6.5 (assay at) [Miller 2014]
Temperature optimum in Methanocaldococcus jannaschii: 70 °C (assay at) [Miller 2014]
Crystal structure in Methanocaldococcus jannaschii: to 1.7 A resolution. Enzyme is a member of the TIM-barrel superfamily and the biological unit is a homohexamer [Bobik 2014]; molecular docking of glycerinaldehyde 3-phosphate into the active site [Wang 2015]
Cloning in Methanocaldococcus jannaschii: expression in Escherichia coli [Miller 2014, Wang 2015]
Natural substrates and products in Methanocaldococcus jannaschii DSM 2661: D-glyceraldehyde 3-phosphate + glycerone phosphate -> (5-formylfuran-3-yl)methyl phosphate + phosphate + 2 H2O (the enzyme is involved in biosynthesis of methanofuran, a coenzyme involved in the reduction of carbon dioxide to methane; product: (5-formylfuran-3-yl)methyl phosphate i.e. 4-(hydroxymethyl)-2-furancarboxaldehyde phosphate) [Miller 2014]
Substrates and products in Methanocaldococcus jannaschii DSM 2661: D-glyceraldehyde 3-phosphate + glycerone phosphate -> (5-formylfuran-3-yl)methyl phosphate + phosphate + 2 H2O (the enzyme is not able to use pyruvate as substrate; product: (5-formylfuran-3-yl)methyl phosphate i.e. 4-(hydroxymethyl)-2-furancarboxaldehyde phosphate) [Miller 2014]; 2 D-glyceraldehyde 3-phosphate -> (5-formylfuran-3-yl)methyl phosphate + phosphate + 2 H2O [Wang 2015]; D-glyceraldehyde 3-phosphate -> (5-formylfuran-3-yl)methyl phosphate + phosphate + H2O [Wang 2015]; no substrates: pyruvate, methylglyoxal, phosphoenolpyruvate, oxaloacetic acid, dihydroxyacetone, and dihydroxyacetone phosphate [Wang 2015]

Enzyme: EC 4.2.3.153: (5-formylfuran-3-yl)methyl phosphate synthase.
Class: Lyases > Carbon-oxygen lyases > Acting on phosphates
Synonyms: 2-furaldehyde phosphate synthase, 4-(hydroxymethyl)-2-furancarboxaldehyde-phosphate synthase, 4-HFC-P synthase, mfnB, MJ1099
BRENDA pathways: methanofuran biosynthesis
MetaCyc pathways: methanofuran biosynthesis
Protein in Methanocaldococcus jannaschii: mfnB (Q58499) [Miller 2014, Bobik 2014, Wang 2015]
Names used in Methanocaldococcus jannaschii: 2-furaldehyde phosphate synthase [Miller 2014]; 4-HFC-P synthase [Miller 2014, Wang 2015]; mfnB [Miller 2014, Wang 2015]; MJ1099 (locus name) [Miller 2014]; MJ1099 [Bobik 2014]; 4-(hydroxymethyl)-2-furancarboxaldehyde-phosphate synthase [Wang 2015]
Protein in Methanocaldococcus jannaschii DSM 2661: mfnB (Q58499) [Miller 2014, Bobik 2014, Wang 2015]

References:
[Miller 2014] Miller, D.; Wang, Y.; Xu, H.; Harich, K.; White, R.H. Biosynthesis of the 5-(aminomethyl)-3-furanmethanol moiety of methanofuran (2014), Biochemistry, 53, 4635-4647.
[Bobik 2014] Bobik, T.A.; Morales, E.J.; Shin, A.; Cascio, D.; Sawaya, M.R.; Arbing, M.; Yeates, T.O.; Rasche, M.E. Structure of the methanofuran/methanopterin-biosynthetic enzyme MJ1099 from Methanocaldococcus jannaschii (2014), Acta Crystallogr. Sect. F, 70, 1472-1479.
[Wang 2015] Wang, Y.; Jones, M.K.; Xu, H.; Ray, W.K.; White, R.H. Mechanism of the enzymatic synthesis of 4-(hydroxymethyl)-2-furancarboxaldehyde-phosphate (4-HFC-P) from glyceraldehyde-3-phosphate catalyzed by 4-HFC-P synthase (2015), Biochemistry, 54, 2997-3008.